8-ethyl-12-methyl-3-vinylbacteriochlorophyllide d (cpd41740) in ModelSEED biochemistry

formula C33H31MgN4O3, charge -1; SMILES C=Cc1c(C)c2[n]3c1=CC1=[N+]4C(=Cc5c(C)c6c7[n]5[Mg-2]34[N+]3=C(C=2)[C@@H](C)[C@H](CCC(=O)[O-])C3=C7CC6=O)C(CC)=C1C; InChIKey PRGPYOWSGYEQLR-LSMTVAPNSA-N

Synonyms: {3-[(3S,4S)-9-ethenyl-14-ethyl-4,8,13,18-tetramethyl-20-oxophorbin-3-yl-kappa(4)N(23),N(24),N(25),N(26)]propanoato(3-)}magnesate(1-)

ChEBI 90963

Formed in:
- H2O + chlorophyllide a <=> CO2 + Methanol + 8-ethyl-12-methyl-3-vinylbacteriochlorophyllide d (rxn52760)
Consumed in:
- S-Adenosyl-L-methionine + 8-ethyl-12-methyl-3-vinylbacteriochlorophyllide d <=> S-Adenosyl-homocysteine + H+ + 8,12-diethyl-3-vinylbacteriochlorophyllide d (rxn52756)